Organism: Homo sapiens
Source: DisGeNet, disease

Members (8):
- EWSR1, HES1, HEY1, NOTCH2, PMS2, PON1, PTCH1, SMO

Category: Spongioblastoma